Organism: Homo sapiens
EC: 4.2.1.2
Copies in the complex: 4

Function:
Also acts as a tumor suppressor.

Reactions catalysed:
L-Malic acid <=> Fumaric acid + Water

Enzyme or complex: Fumarate hydratase, mitochondrial (FH, UniProt P07954)